Curated chemical-gene interactions, Comparative Toxicogenomics Database
Organism: Rattus

The compound results in increased expression of protein:
- GCLC, GSTA1, GSTA2, GSTA3, NQO1 (PMID 15570060)

Compound: Plant Extracts (MeSH D010936)
